ZNF398: pathway-derived functional interactions
Reactome functional interaction network. Organism: Homo sapiens.

- ZNF398 is acted on by [expression control] CTCF, CTCFL, ELF1.